Reaction class: C5a-C6a:N1b+*-*+O6a:N1a+O5a-N1a+O6a
KEGG reaction class RC02738 (atom-type changes at the reaction centre, the different atoms and the matched atoms)

## Substrate-product pairs
Carbamate / (Z)-3-Ureidoacrylate peracid
Carbamate / (Z)-2-Methylureidoacrylate peracid
Carbamate / Ureidoacrylate

## Reactions
(Z)-3-Ureidoacrylate peracid + H2O <=> (Z)-3-Peroxyaminoacrylate + Carbamate (R09947)
(Z)-2-Methylureidoacrylate peracid + H2O <=> (Z)-2-Methylperoxyaminoacrylate + Carbamate (R09949)
Ureidoacrylate + H2O <=> Aminoacrylate + Carbamate (R09980)

## Pathways
Pyrimidine metabolism (rn00240)

## Orthologs
ureidoacrylate peracid hydrolase [EC:3.5.1.110] (K09020)
